her11 (ZFIN:ZDB-GENE-040824-4)
Organism: Danio rerio
Type: Gene Ontology causal activity model

Annotated activities:
- her11 acts causally upstream of or within midbrain-hindbrain boundary development [mutant phenotype: PMID 18725518]
- her11 acts causally upstream of or within negative regulation of neurogenesis [mutant phenotype: PMID 15590746]
- her11 has protein binding [physical interaction: PMID 15590746]
- her11 has protein heterodimerization activity [physical interaction: PMID 15590746]